One subsystem of OptFlux repository model iYali4, a genome-scale metabolic model of Yarrowia lipolytica CLIB122: 31 reactions and 9 genes.

1. cis-prenyltransferase step 01, EC 2.5.1.29
   farnesyl diphosphate_C15H25O7P2 + isopentenyl diphosphate_C5H12O7P2 -> diphosphate_H4O7P2 + geranylgeranyl diphosphate_C20H36O7P2  (lipid particle)
   Genes: YALI0C18799g or YALI0D17556g

2. cis-prenyltransferase step 14, EC 2.5.1.87
   isopentenyl diphosphate_C5H12O7P2 + hexadecaprenyl diphosphate_C80H132O7P2 <-> diphosphate_H4O7P2 + heptadecaprenyl diphosphate_C85H140O7P2  (lipid particle)
   Genes: YALI0C18799g or YALI0D17556g

3. cis-prenyltransferase step 15, EC 2.5.1.87
   isopentenyl diphosphate_C5H12O7P2 + heptadecaprenyl diphosphate_C85H140O7P2 <-> diphosphate_H4O7P2 + octadecaprenyl diphosphate_C90H148O7P2  (lipid particle)
   Genes: YALI0C18799g or YALI0D17556g

4. cis-prenyltransferase step 16, EC 2.5.1.87
   isopentenyl diphosphate_C5H12O7P2 + octadecaprenyl diphosphate_C90H148O7P2 -> diphosphate_H4O7P2 + nonadecaprenyl diphosphate_C95H156O7P2  (lipid particle)
   Genes: YALI0C18799g or YALI0D17556g

5. cis-prenyltransferase step 17, EC 2.5.1.87
   isopentenyl diphosphate_C5H12O7P2 + nonadecaprenyl diphosphate_C95H156O7P2 -> diphosphate_H4O7P2 + icosaprenyl diphosphate_C100H164O7P2  (lipid particle)
   Genes: YALI0C18799g or YALI0D17556g

6. cis-prenyltransferase step 18, EC 2.5.1.87
   isopentenyl diphosphate_C5H12O7P2 + icosaprenyl diphosphate_C100H164O7P2 -> diphosphate_H4O7P2 + henicosaprenyl diphosphate_C105H172O7P2  (lipid particle)
   Genes: YALI0C18799g or YALI0D17556g

7. cis-prenyltransferase step 19, EC 2.5.1.87
   isopentenyl diphosphate_C5H12O7P2 + henicosaprenyl diphosphate_C105H172O7P2 -> diphosphate_H4O7P2 + docosaprenyl diphosphate_C110H180O7P2  (lipid particle)
   Genes: YALI0C18799g or YALI0D17556g

8. cis-prenyltransferase step 02, EC 2.5.1.81
   isopentenyl diphosphate_C5H12O7P2 + geranylgeranyl diphosphate_C20H36O7P2 -> diphosphate_H4O7P2 + pentaprenyl diphosphate_C25H44O7P2  (lipid particle)
   Genes: YALI0C18799g or YALI0D17556g

9. cis-prenyltransferase step 03, EC 2.5.1.-
   isopentenyl diphosphate_C5H12O7P2 + pentaprenyl diphosphate_C25H44O7P2 -> diphosphate_H4O7P2 + hexaprenyl diphosphate_C30H52O7P2  (lipid particle)
   Genes: YALI0C18799g or YALI0D17556g

10. cis-prenyltransferase step 04, EC 2.5.1.-
   isopentenyl diphosphate_C5H12O7P2 + hexaprenyl diphosphate_C30H52O7P2 -> diphosphate_H4O7P2 + heptaprenyl diphosphate_C35H60O7P2  (lipid particle)
   Genes: YALI0C18799g or YALI0D17556g

11. cis-prenyltransferase step 05, EC 2.5.1.-
   isopentenyl diphosphate_C5H12O7P2 + heptaprenyl diphosphate_C35H60O7P2 -> diphosphate_H4O7P2 + octaprenyl diphosphate_C40H68O7P2  (lipid particle)
   Genes: YALI0C18799g or YALI0D17556g

12. cis-prenyltransferase step 06, EC 2.5.1.85
   isopentenyl diphosphate_C5H12O7P2 + octaprenyl diphosphate_C40H68O7P2 -> diphosphate_H4O7P2 + nonaprenyl diphosphate_C45H76O7P2  (lipid particle)
   Genes: YALI0C18799g or YALI0D17556g

13. cis-prenyltransferase step 07, EC 2.5.1.-
   isopentenyl diphosphate_C5H12O7P2 + nonaprenyl diphosphate_C45H76O7P2 -> diphosphate_H4O7P2 + decaprenyl diphosphate_C50H84O7P2  (lipid particle)
   Genes: YALI0C18799g or YALI0D17556g

14. cis-prenyltransferase step 08, EC 2.5.1.87
   isopentenyl diphosphate_C5H12O7P2 + decaprenyl diphosphate_C50H84O7P2 -> diphosphate_H4O7P2 + undecaprenyl diphosphate_C55H92O7P2  (lipid particle)
   Genes: YALI0C18799g or YALI0D17556g

15. cis-prenyltransferase step 09, EC 2.5.1.87
   isopentenyl diphosphate_C5H12O7P2 + undecaprenyl diphosphate_C55H92O7P2 -> diphosphate_H4O7P2 + dodecaprenyl diphosphate_C60H100O7P2  (lipid particle)
   Genes: YALI0C18799g or YALI0D17556g

16. cis-prenyltransferase step 10, EC 2.5.1.87
   isopentenyl diphosphate_C5H12O7P2 + dodecaprenyl diphosphate_C60H100O7P2 -> diphosphate_H4O7P2 + tridecaprenyl diphosphate_C65H108O7P2  (lipid particle)
   Genes: YALI0C18799g or YALI0D17556g

17. cis-prenyltransferase step 11, EC 2.5.1.87
   isopentenyl diphosphate_C5H12O7P2 + tridecaprenyl diphosphate_C65H108O7P2 -> diphosphate_H4O7P2 + tetradecaprenyl diphosphate_C70H116O7P2  (lipid particle)
   Genes: YALI0C18799g or YALI0D17556g

18. cis-prenyltransferase step 12, EC 2.5.1.87
   isopentenyl diphosphate_C5H12O7P2 + tetradecaprenyl diphosphate_C70H116O7P2 -> diphosphate_H4O7P2 + pentadecaprenyl diphosphate_C75H124O7P2  (lipid particle)
   Genes: YALI0C18799g or YALI0D17556g

19. cis-prenyltransferase step 13, EC 2.5.1.87
   isopentenyl diphosphate_C5H12O7P2 + pentadecaprenyl diphosphate_C75H124O7P2 -> diphosphate_H4O7P2 + hexadecaprenyl diphosphate_C80H132O7P2  (lipid particle)
   Genes: YALI0C18799g or YALI0D17556g

20. dimethylallyltranstransferase, EC 2.5.1.1
   isopentenyl diphosphate_C5H12O7P2 + prenyl diphosphate_C5H9O7P2 -> diphosphate_H4O7P2 + geranyl diphosphate_C10H20O7P2  (cytoplasm)
   Genes: YALI0E05753g

21. geranyltranstransferase, EC 2.5.1.10
   isopentenyl diphosphate_C5H12O7P2 + geranyl diphosphate_C10H20O7P2 -> diphosphate_H4O7P2 + farnesyl diphosphate_C15H25O7P2  (cytoplasm)
   Genes: YALI0E05753g

22. farnesyltranstransferase, EC 2.5.1.29
   isopentenyl diphosphate_C5H12O7P2 + farnesyl diphosphate_C15H25O7P2 -> diphosphate_H4O7P2 + geranylgeranyl diphosphate_C20H36O7P2  (cytoplasm)
   Genes: YALI0D17050g

23. geranylgeranyltranstransferase, EC 2.5.1.-
   isopentenyl diphosphate_C5H12O7P2 + geranylgeranyl diphosphate_C20H36O7P2 -> diphosphate_H4O7P2 + pentaprenyl diphosphate_C25H44O7P2  (cytoplasm)

24. hydroxymethylglutaryl CoA reductase, EC 1.1.1.34
   2 H+_p+1 + 2 NADPH_C21H30N7O17P3 + 3-hydroxy-3-methylglutaryl-CoA_C27H44N7O20P3S -> 2 NADP(+)_C21H28N7O17P3 + coenzyme A_C21H36N7O16P3S + (R)-mevalonate_C6H12O4  (cytoplasm)
   Genes: YALI0E04807g

25. mevalonate kinase (atp), EC 2.7.1.36
   ATP_C10H16N5O13P3 + (R)-mevalonate_C6H12O4 -> H+_p+1 + ADP_C10H15N5O10P2 + (R)-5-phosphomevalonic acid_C6H13O7P  (cytoplasm)
   Genes: YALI0B16038g

26. phosphomevalonate kinase, EC 2.7.4.2
   ATP_C10H16N5O13P3 + (R)-5-phosphomevalonic acid_C6H13O7P -> ADP_C10H15N5O10P2 + (R)-5-diphosphomevalonic acid_C6H14O10P2  (cytoplasm)
   Genes: YALI0E06193g

27. mevalonate pyrophoshate decarboxylase, EC 4.1.1.33
   ATP_C10H16N5O13P3 + (R)-5-diphosphomevalonic acid_C6H14O10P2 -> phosphate_H3O4P + carbon dioxide_CO2 + ADP_C10H15N5O10P2 + isopentenyl diphosphate_C5H12O7P2  (cytoplasm)
   Genes: YALI0F05632g

28. isopentenyl-diphosphate D-isomerase, EC 5.3.3.2
   isopentenyl diphosphate_C5H12O7P2 <-> prenyl diphosphate_C5H9O7P2  (cytoplasm)
   Genes: YALI0F04015g

29. mevalonate kinase (ctp), EC 2.7.1.36
   CTP_C9H16N3O14P3 + (R)-mevalonate_C6H12O4 -> H+_p+1 + CDP_C9H15N3O11P2 + (R)-5-phosphomevalonic acid_C6H13O7P  (cytoplasm)
   Genes: YALI0B16038g

30. mevalonate kinase (gtp), EC 2.7.1.36
   GTP_C10H16N5O14P3 + (R)-mevalonate_C6H12O4 -> H+_p+1 + GDP_C10H15N5O11P2 + (R)-5-phosphomevalonic acid_C6H13O7P  (cytoplasm)
   Genes: YALI0B16038g

31. mevalonate kinase (UTP), EC 2.7.1.36
   UTP_C9H15N2O15P3 + (R)-mevalonate_C6H12O4 -> H+_p+1 + UDP_C9H14N2O12P2 + (R)-5-phosphomevalonic acid_C6H13O7P  (cytoplasm)
   Genes: YALI0B16038g

Subsystem: Terpenoid backbone biosynthesis